Model depicting the mechanism of which CD97 enhances viral replication
Inhibition of STING-mediated antiviral innate immunity activation by CD97 via modulation of ER-phagy. Huasong Chang, et al. Commun Biol. 2026;9(NA). PMC12847889, F9

cGAS identifies viral DNA, triggering cGAMP production, which initiates STING translocation from ER to Golgi apparatus and the recruitment of TBK1 to phosphorylate IRF3. Consequently, this leads to the production of IFN-I, which inhibits viral replication. In this mechanism, CD97 recruits FAM134B to promote STING degradation via ER-phagy, thereby inhibiting IFN-I signaling pathway. Sanguinarine suppresses CD97 to inhibit HSV-1 replication. The illustration was created in BioRender. Chang, H. (2025) https://BioRender.com/yvn44v7

Possible Homo sapiens genes, matched automatically to the figure's text: CGAS, TBK1, IRF3
Possible Mus musculus genes, matched automatically to the figure's text: Cgas, Tbk1, Irf3
